# FANCE (FA complementation group E)

Organism: Homo sapiens
Source: PhosphoSitePlus regulatory sites

Modified sites with a known effect (2):
- T346 phosphorylation: LGLLRLCtWLLALSP | domain FA_FANCE | function: protein degradation; molecular association, regulation; intracellular localization | protein binding: FANCD2 (induced) | note: required for mitomycin C resistance | PMID 17296736
- S374 phosphorylation: LFLGRILsLTSSASR | domain FA_FANCE | function: protein degradation; molecular association, regulation; intracellular localization | protein binding: FANCD2 (induced) | note: required for mitomycin C resistance | PMID 17296736

Protein type: DNA repair, damage
UniProt: Q9HB96
